Acrylonitrile
Bos taurus, Comparative Toxicogenomics Database, MeSH D000181

Interactions in context:
- 6-hydroxy-2,5,7,8-tetramethylchroman-2-carboxylic acid inhibits the reaction [[[LPO protein co-treated with Hydrogen Peroxide] results in increased oxidation of Acrylonitrile] which results in increased chemical synthesis of Cyanides] (PMID 19825401)
- Acetylcysteine promotes the reaction [[[LPO protein co-treated with Hydrogen Peroxide] results in increased oxidation of Acrylonitrile] which results in increased chemical synthesis of Cyanides] (PMID 19825401)
- Cysteine promotes the reaction [[[LPO protein co-treated with Hydrogen Peroxide] results in increased oxidation of Acrylonitrile] which results in increased chemical synthesis of Cyanides] (PMID 19825401)
- Glutathione promotes the reaction [[[LPO protein co-treated with Hydrogen Peroxide] results in increased oxidation of Acrylonitrile] which results in increased chemical synthesis of Cyanides] (PMID 19825401)
- Indomethacin inhibits the reaction [[[LPO protein co-treated with Hydrogen Peroxide] results in increased oxidation of Acrylonitrile] which results in increased chemical synthesis of Cyanides] (PMID 19825401)
- [LPO protein co-treated with Hydrogen Peroxide] results in increased oxidation of Acrylonitrile (PMID 19825401)
- [[LPO protein co-treated with Hydrogen Peroxide] results in increased oxidation of Acrylonitrile] which results in increased chemical synthesis of Cyanides (PMID 19825401)
- Penicillamine promotes the reaction [[[LPO protein co-treated with Hydrogen Peroxide] results in increased oxidation of Acrylonitrile] which results in increased chemical synthesis of Cyanides] (PMID 19825401)
- Quercetin inhibits the reaction [[[LPO protein co-treated with Hydrogen Peroxide] results in increased oxidation of Acrylonitrile] which results in increased chemical synthesis of Cyanides] (PMID 19825401)
- resorcinol inhibits the reaction [[[LPO protein co-treated with Hydrogen Peroxide] results in increased oxidation of Acrylonitrile] which results in increased chemical synthesis of Cyanides] (PMID 19825401)
- Sodium Azide inhibits the reaction [[[LPO protein co-treated with Hydrogen Peroxide] results in increased oxidation of Acrylonitrile] which results in increased chemical synthesis of Cyanides] (PMID 19825401)
- Sodium Nitrite promotes the reaction [[[LPO protein co-treated with Hydrogen Peroxide] results in increased oxidation of Acrylonitrile] which results in increased chemical synthesis of Cyanides] (PMID 19825401)
